# ocinaplon
Type: synthetic organic

Targets:
1. GABAA receptor α1 subunit [GABRA1] (allosteric modulator, full agonist, selective; human)
2. GABAA receptor α2 subunit [GABRA2] (allosteric modulator, partial agonist, non-selective; human)
3. GABAA receptor α3 subunit [GABRA3] (allosteric modulator, partial agonist, non-selective; human)
4. GABAA receptor α5 subunit [GABRA5] (allosteric modulator, partial agonist, non-selective; human)